MNXR109736: R05650

Reaction: phenanthrene-3,4-diol + O2 = 2-Hydroxy-2H-benzo[h]chromene-2-carboxylate
Mass and charge balanced.
EC numbers: 1.13.11.-

The same reaction in each source database:
- KEGG R05650: Phenanthrene-3,4-diol + Oxygen <=> 2-Hydroxy-2H-benzo[h]chromene-2-carboxylate
- ModelSEED rxn03922 (R05650): O2 + Phenanthrene-3,4-diol = H+ + 2-Hydroxy-2H-benzo[h]chromene-2-carboxylate
